Organism: Streptococcus pyogenes serotype M2 (strain MGAS10270)

Sub-pathway: UMP from uracil
Step 1 of 1: Uracil phosphoribosyltransferase, gene upp (MGAS10270_Spy0322), UniProt Q1JID6, EC 2.4.2.9
  UMP + diphosphate = 5-phospho-alpha-D-ribose 1-diphosphate + uracil [RHEA:13017]
  Cofactors: Mg(2+)
  Regulation: Allosterically activated by GTP.
  Function: Catalyzes the conversion of uracil and 5-phospho-alpha-D-ribose 1-diphosphate (PRPP) to UMP and diphosphate.
  Evidence for the pathway: by sequence model

Pathway: UMP biosynthesis via salvage pathway (pyrimidine metabolism) in Streptococcus pyogenes serotype M2 (strain MGAS10270).
